AT3G27325, hydrolase (Arabidopsis thaliana)
===========================================

Lipid-related gene in the LIPID MAPS Proteome Database (LMP010489). Gene ID 822352. UniProt F4IWG3, F4IWG2.

GO function: hydrolase activity, acting on ester bonds (IEA)
GO process: GPI anchor metabolic process (IEA); intracellular protein transport (IEA)
Domains: Alpha/Beta hydrolase fold; GPI inositol-deacylase PGAP1-like